A lipid-related gene of Arabidopsis thaliana (LIPID MAPS Proteome Database).

EC Number: 2.3.1.12
Catalytic Activity: Acetyl-CoA + enzyme N(6)-(dihydrolipoyl)lysine = CoA + enzyme N(6)-(S-acetyldihydrolipoyl)lysine.
Cofactor: Name=(R)-lipoate; Xref=ChEBI:CHEBI:83088; Note=Binds 1 lipoyl cofactor covalently.;
Function: The pyruvate dehydrogenase complex catalyzes the overall conversion of pyruvate to acetyl-CoA and CO(2). It contains multiple copies of three enzymatic components: pyruvate dehydrogenase (E1), dihydrolipoamide acetyltransferase (E2) and lipoamide dehydrogenase (E3). {ECO:0000269 PubMed:14764908}.
Similarity: Belongs to the 2-oxoacid dehydrogenase family. {ECO:0000305}.
Similarity: Contains 1 lipoyl-binding domain. {ECO:0000255 PROSITE-ProRule:PRU01066, ECO:0000305}.
Subcellular Location: Mitochondrion matrix {ECO:0000269 PubMed:14671022}.
KEGG pathways: Carbon metabolism; Citrate cycle (TCA cycle); Glycolysis / Gluconeogenesis
GO function: dihydrolipoyllysine-residue acetyltransferase activity (IEA)
GO process: glycolytic process (IEA)
GO component: mitochondrion (IDA); pyruvate dehydrogenase complex (IEA)
Domains: 2-oxo acid dehydrogenase, lipoyl-binding site; 2-oxoacid dehydrogenase acyltransferase, catalytic domain; Biotin/lipoyl attachment; Chloramphenicol acetyltransferase-like domain; Dihydrolipoyllysine-residue acetyltransferase component of pyruvate dehydrogenase complex; E3-binding domain; Single hybrid motif

This is AT1G54220, dihydrolipoyllysine-residue acetyltransferase component 3 of pyruvate dehydrogenase complex (Arabidopsis thaliana).